# Sorcs1
Organism: Mus musculus
Protein name: VPS10 domain-containing receptor SorCS1

Ligands in cell-cell communication lists:
- App (Amyloid-beta precursor protein): listed by CellTalkDB; PMID 26119586